quinolinone B (cpd46708) in ModelSEED biochemistry

formula C17H17NO5, charge 0, mass 315.325; SMILES COc1ccc([C@@]2(O)c3c(O)cccc3NC(=O)[C@@H]2OC)cc1; InChIKey RKXDYKMWUHSLGF-DOTOQJQBSA-N

Synonyms: (3R,4R)-4,5-dihydroxy-3-methoxy-4-(4-methoxyphenyl)-1,3-dihydroquinolin-2-one

MetaCyc CPD-25947

Formed in:
- NADPH + O2 + H+ + quinolinone A => H2O + NADP + quinolinone B (rxn60279)
Consumed in:
- DMAPP + quinolinone B => PPi + peniprequinolone (rxn59514)